# BRD1
Organism: Homo sapiens

Complexes listed under this subunit:
BRD1 x2 [PDB; PDB:5pp2, PDB:5pt6, PDB:5pqw, PDB:5ps5, PDB:5pun, PDB:5pr2, PDB:5pvb, PDB:5pof]